MNXR205536: reaction in the MetaNetX namespace

Reaction: 11(Z),14(Z)-Eicosadienoic acid + cholesterol = Cholest-5-en-3beta-yl (11Z,14Z-eicosadienoate) + H2O
Mass and charge balanced.
Compounds:
- 11(Z),14(Z)-Eicosadienoic acid (MNXM1364272; chebi:194379), C20H36O2, charge 0, SMILES CCCCC/C=C/C/C=C/CCCCCCCCCC(=O)O
- cholesterol (MNXM726122; chebi:16113), C27H46O, charge 0, SMILES CC(C)CCC[C@@H](C)[C@H]1CC[C@H]2[C@@H]3CC=C4C[C@@H](O)CC[C@]4(C)[C@H]3CC[C@]12C
- Cholest-5-en-3beta-yl (11Z,14Z-eicosadienoate) (MNXM35512; chebi:176725), C47H80O2, charge 0, SMILES CCCCC/C=C\C/C=C\CCCCCCCCCC(=O)O[C@H]1CC[C@@]2(C)C(=CC[C@H]3[C@@H]4CC[C@H]([C@H](C)CCCC(C)C)[C@@]4(C)CC[C@@H]32)C1
- H2O (WATER; mnx:WATER), H2O, charge 0, SMILES [H]O[H]

The same reaction in each source database:
- VMH HMR_3594: Water + Cholest-5-En-3Beta-Yl (11Z,14Z-Eicosadienoate) => h + cholesterol + Eicosadienoic acid
- VMH HMR_3740: Water + Cholest-5-En-3Beta-Yl (11Z,14Z-Eicosadienoate) => h + cholesterol + Eicosadienoic acid
